Transport Outer Membrane Porin in Shigella flexneri 2002017
Subsystem of iSFxv_1172, a genome-scale metabolic model of Shigella flexneri 2002017. It holds 18 reactions and 4 genes.

- Isocitrate [extracellular space] <-> Isocitrate [periplasm]. Citrate transport via diffusion extracellular to periplasm, encoded by phoE or ompN or ompC.
- 3-Phospho-D-glycerate [extracellular space] <-> 3-Phospho-D-glycerate [periplasm]. 3 Phospho D glycerate transport via diffusion extracellular to periplasm, encoded by phoE or ompN or ompC.
- L Cystine [extracellular space] <-> L Cystine [periplasm]. L cystine transport via diffusion extracellular to periplasm, encoded by phoE or ompN or ompC.
- Cis-Aconitate [extracellular space] <-> Cis-Aconitate [periplasm]. Cisaconitat transport via diffusion extracellular to periplasm, encoded by phoE or ompN or ompC.
- Oxaloacetate [extracellular space] <-> Oxaloacetate [periplasm]. Oxaloacetate transport via diffusion extracellular to periplasm (EC 5.3.2.2), encoded by ompN or phoE or ompC.
- Aminoimidazole-riboside [extracellular space] <-> Aminoimidazole-riboside [periplasm]. Aminoimidazole riboside transport via diffusion extracellular to periplasm, encoded by phoE or ompN or ompC.
- Salmochelin-SX [extracellular space] <-> Salmochelin-SX [periplasm]. Salmochelin SX via diffusion extracellular to periplasm, encoded by phoE or ompN or ompC.
- Deoxyribose [extracellular space] <-> Deoxyribose [periplasm]. Deoxyribose transport via diffusion extracellular to periplasm, encoded by phoE or ompN or ompC.
- Tetrathionate [extracellular space] <-> Tetrathionate [periplasm]. Tetrathionate transport via diffusion extracellular to periplasm, encoded by phoE or ompN or ompC.
- 2-Aminoethylphosphonate [extracellular space] <-> 2-Aminoethylphosphonate [periplasm]. AEP transport via diffusion extracellular to periplasm, encoded by phoE or ompN or ompC.
- Cellobiose [extracellular space] <-> Cellobiose [periplasm]. Cellobiose transport transport via diffusion extracellular to periplasm, encoded by phoE or ompF or ompN or ompC.
- D-Tagatose [extracellular space] <-> D-Tagatose [periplasm]. D Tagatose transport via diffusion extracellular to periplasm, encoded by phoE or ompN or ompC.
- D-Glycerate 2-phosphate [extracellular space] <-> D-Glycerate 2-phosphate [periplasm]. D Glycerate 2 phosphate transport via diffusion extracellular to periplasm, encoded by phoE or ompN or ompC.
- Formamide [extracellular space] <-> Formamide [periplasm]. Formamide transport via diffusion extracellular to periplasm, encoded by phoE or ompN or ompC.
- Raffinose [extracellular space] <-> Raffinose [periplasm]. Raffinose transport transport via diffusion extracellular to periplasm, encoded by phoE or ompF or ompN or ompC.
- 3 Hydroxyphenylacetic acid [extracellular space] <-> 3 Hydroxyphenylacetic acid [periplasm]. 3 hydroxyphenylacetic acid transport via diffusion extracellular to periplasm, encoded by phoE or ompF or ompN or ompC.
- D Galactosamine [extracellular space] <-> D Galactosamine [periplasm]. D Galactosamine transport transport via diffusion extracellular to periplasm, encoded by phoE or ompF or ompN or ompC.
- Salicin [extracellular space] <-> Salicin [periplasm]. Salicin transport transport via diffusion extracellular to periplasm, encoded by phoE or ompF or ompN or ompC.

Genes: phoE, ompN, ompC, ompF